MNXR122921: 3-oxo-palmitoyl-CoA synthase

Reaction: tetradecanoyl-CoA (MNXM1104283) + malonyl-CoA (MNXM1106093) + H(+) (MNXM1) = 3-oxohexadecanoyl-CoA (MNXM1104713) + CO2 (MNXM13) + CoA (MNXM727276)
Mass and charge balanced.
Compounds:
- tetradecanoyl-CoA (MNXM1104283; chebi:57385), C35H58N7O17P3S, charge -4, SMILES CCCCCCCCCCCCCC(=O)SCCNC(=O)CCNC(=O)[C@H](O)C(C)(C)COP(=O)([O-])OP(=O)([O-])OC[C@H]1O[C@@H](N2C=NC3=C2N=CN=C3N)[C@H](O)[C@@H]1OP(=O)([O-])[O-]
- malonyl-CoA (MNXM1106093; chebi:57384), C24H33N7O19P3S, charge -5, SMILES CC(C)(COP(=O)([O-])OP(=O)([O-])OC[C@H]1O[C@@H](N2C=NC3=C2N=CN=C3N)[C@H](O)[C@@H]1OP(=O)([O-])[O-])[C@@H](O)C(=O)NCCC(=O)NCCSC(=O)CC(=O)[O-]
- H(+) (MNXM1; mnx:PROTON), H, charge 1, SMILES [H+]
- 3-oxohexadecanoyl-CoA (MNXM1104713; chebi:57349), C37H60N7O18P3S, charge -4, SMILES CCCCCCCCCCCCCC(=O)CC(=O)SCCNC(=O)CCNC(=O)[C@H](O)C(C)(C)COP(=O)([O-])OP(=O)([O-])OC[C@H]1O[C@@H](N2C=NC3=C2N=CN=C3N)[C@H](O)[C@@H]1OP(=O)([O-])[O-]
- CO2 (MNXM13; chebi:16526), CO2, charge 0, SMILES O=C=O
- CoA (MNXM727276; chebi:57287), C21H32N7O16P3S, charge -4, SMILES CC(C)(COP(=O)([O-])OP(=O)([O-])OC[C@H]1O[C@@H](N2C=NC3=C2N=CN=C3N)[C@H](O)[C@@H]1OP(=O)([O-])[O-])[C@@H](O)C(=O)NCCC(=O)NCCS
EC numbers: 2.3.1; 2.3.1.-; 2.3.1.199 (very-long-chain 3-oxoacyl-CoA synthase)

The same reaction in each source database:
- MetaCyc RXN-9647 (3-oxo-palmitoyl-CoA synthase): malonyl-CoA + myristoyl-CoA + H+ => 3-oxopalmitoyl-CoA + CO2 + coenzyme A
- Rhea 39167: tetradecanoyl-CoA + malonyl-CoA + H(+) = 3-oxohexadecanoyl-CoA + CO2 + CoA
- SABIO-RK 15889: Malonyl-CoA + Myristoyl-CoA = Coenzyme A + CO2 + 3-Oxopalmitoyl-CoA
- ModelSEED rxn25736 (3-oxo-palmitoyl-[acyl-carrier protein] synthase; 3-oxo-palmitoyl-CoA synthase; RXN-9647.c): H+ + Malonyl-CoA + Myristoyl-CoA = CoA + CO2 + 3-Oxopalmitoyl-CoA
